ZKSCAN5 (Homo sapiens): relations recorded in Comparative Toxicogenomics Database
This database curates links between chemicals and genes. Its gene-to-gene pairs are inferred by rule, often only because both genes are linked to the same chemical, so the cited papers may not show a direct effect.

ZKSCAN5 has its expression controlled by NOG [PMID 27188386].
ZKSCAN5 is affected by Copper [PMID 24690739]; FR900359 [PMID 37730182]; N(alpha)-methyl-L-tryptophan [PMID 31054353]; Zinc deficiency [PMID 18593933]; acrylamide [PMID 32763439]; aristolochic acid A [PMID 33212167]; benzo[a]pyrene diol epoxide I [PMID 20018196]; disulfiram [PMID 24690739]; dorsomorphin [PMID 27188386]; doxorubicin [PMID 29803840]; ethyl methanesulfonate [PMID 23649840]; leflunomide [PMID 28988120]; methyl methanesulfonate [PMID 23649840]; methylisothiazolinone [PMID 31629900]; perfluorohexanesulfonic acid [PMID 25812627]; perfluorononanoic acid [PMID 25812627]; perfluorooctane-1-sulfonic acid [PMID 25812627]; perfluorooctanoic acid [PMID 25812627]; trichostatin A [PMID 26272509, 27188386]; urethane [PMID 28818685].